Reaction: 4-phospho-D-erythronate:NAD+ 3-oxidoreductase
KEGG reaction R11726

Equation
4-Phospho-D-erythronate + NAD+ <=> Glycerone phosphate + CO2 + NADH + H+

Compounds
NAD+ (C00003, C21H28N7O14P2)
NADH (C00004, C21H29N7O14P2)
CO2 (C00011, CO2)
H+ (C00080, H)
Glycerone phosphate (C00111, C3H7O6P)
4-Phospho-D-erythronate (C03393, C4H9O8P)

Substrate-product pairs
Glycerone phosphate / 4-Phospho-D-erythronate (RC03485)

Enzymes
4-phospho-D-erythronate 3-dehydrogenase (EC 1.1.1.409)

Cross-references
RHEA: 52411
